Pathway figure: Proposed model of PPY induced apoptosis in MCF-7 cells
Paper: Induction of apoptosis by a peptide from Porphyra yezoensis: Regulation of the insulin-like growth factor I receptor signaling pathway in MCF-7 cells. SU-JIN PARK, et al. Int J Oncol. 2014 Sep;45(3):1011-1016. PMC4121416, F8
Automatic matches of the figure's words to Homo sapiens gene names (unchecked): PPY, CDKN1A, TCEAL1, NSG1, H3P16, IGF1R, IFI27, PSMD9, ZNRD2, DCTN6, TMED7, H3P23, CDK6, CCNE1, CCNE2, AKT1, AKT2, AKT3, EPHB2, MAPK1, MAPK3
